MNXR161952: Phospholipid: diacylglycerol acyltransferase (16:0/20:5(5Z,8Z,11Z,14Z,17Z)/18:2(9Z,12Z))

Reaction: 1,2-Diacyl-sn-glycerol(16:0/20:5(5Z,8Z,11Z,14Z,17Z)) (MNXM1091517) + Phosphatidylcholine(18:2(9Z,12Z)/18:2(9Z,12Z)) (MNXM1093777) = 1-18:2(9Z,12Z)-2-lysophosphatidylcholine (MNXM1091653) + Triacylglycerol (16:0/20:5(5Z,8Z,11Z,14Z,17Z)/18:2(9Z,12Z)) (MNXM1094181)
Not balanced or not checked.

The same reaction in each source database:
- BiGG PLDAGAT_PALM_EPA_LNA_PC_5_c (Phospholipid: diacylglycerol acyltransferase (16:0/20:5(5Z,8Z,11Z,14Z,17Z)/18:2(9Z,12Z))): 1-18:2(9Z,12Z)-2-lysophosphatidylcholine + Triacylglycerol (16:0/20:5(5Z,8Z,11Z,14Z,17Z)/18:2(9Z,12Z)) = 1,2-Diacyl-sn-glycerol(16:0/20:5(5Z,8Z,11Z,14Z,17Z)) + Phosphatidylcholine(18:2(9Z,12Z)/18:2(9Z,12Z))
